Type: complex
Organism: Homo sapiens

Targets:
- [this complex] up-regulates G2/M_transition (phenotype) (indirect). PMID 29870721
- [this complex] up-regulates the activity of BORA by phosphorylation. PMID 29870721

Regulator: CyclinA2/CDK1
Identifier: SIGNOR-C420
Members: CDK1, CCNA2